OBI1 (ring finger protein 219)
Signalling relations curated in SPIKE. Organism: Homo sapiens.

- Upstream: ATR regulates (effect not stated) OBI1 by phosphorylation. Stokes et al (Comb Lab) [Stokes 2007, PMID 18077418]
- Upstream: ATM regulates (effect not stated) OBI1 by phosphorylation [Matsuoka 2007, PMID 17525332]
- Interacts with: CTNNA1 (Y2H) [PMID 20936779]; BCKDK (IP) [PMID 17353931]; WRAP73 (IP) [PMID 17353931]; CD40 (IP) [PMID 17353931]; BRF2 (IP) [PMID 17353931]; TTC4 (IP) [PMID 17353931]